Text mining of the figure suggests these Homo sapiens genes: FAS, CPT1A, CPT2, CIC, GLDC, MTHFD2L, SHMT2, SLC25A32, SFXN1, SLC25A38, SHMT1, MTHFD1, ALDH1L1, BHMT

Caption: Mitochondrial carnitine shuttle, one-carbon folate metabolism and trans-sulfuration pathway. (4.1) Coenzyme A thioesters (Acyl-CoAs) cannot cross mitochondrial membranes. CPT1a facilitates the transfer of the acyl group from CoA to carnitine. Acyl-carnitines are permeable to the outer mitochondrial membrane, but not the inner mitochondrial membrane, requiring the transport via carnitine-acylcarnitine translocase (CACT) to reach the mitochondrial matrix. Once in the matrix, CPT2 converts the acyl-carnitine back to an acyl-CoA, which can then undergo FAO (see ). The released carnitine is then transported back across the inner mitochondrial membrane by CACT to be reused in the cytosol. (4.2) Non-esterified fatty acids of 12 or less carbons do not require the carnitine shuttle system, and can diffuse across both mitochondrial membranes. However, they still require esterification to CoA by mitochondrial ACS before they can be metabolized by FAO. (4.3) The carnitine shuttle system is regulated by malonyl-CoA, a precursor to FA synthesis which also inhibits CPT1a activity. Malonyl-CoA is principally produced from citrate that is broken into OAA and Ac-CoA in the cytosol by ATP citrate lyase (ACL). The released acetyl-CoA is carboxylated by ACC to malonyl-CoA. ACC is modulated by AMPK, which phosphorylates ACC and reduces its activity. (4.4) The folate pathway supports the transfer of one-carbon units from serine for biosynthetic processes. During this process both MTHFD2(L) and ALDH1L2 generate NADPH, which is essential for mitochondrial redox homeostasis. Despite the bidirectionality of this pathway, most of the cytosolic one-carbon units derived from serine are catabolized in the mitochondria. However, when the mitochondrial folate pathway is lost the directionality of the cytosolic one-carbon flux is reversed to compensate the synthesis of NADPH. (4.5) In the cytosol, MTHFD1 regenerates THF and the intermediate 5,10-methylene-THF links the folate pathway with the remethylation of homocysteine to methionine (Met) within the TSP. In the liver and kidney mitochondria, BHMT regenerates Met, linking the mitochondrial oxidation of choline to betaine with the TSP, but the presence of this pathway in brain cells has not been confirmed.
Paper: Mitochondrial Metabolism in Astrocytes Regulates Brain Bioenergetics, Neurotransmission and Redox Balance. Jordan Rose, et al. Front Neurosci. 2020;14:536682. PMC7674659, FIGURE 4
Pathway figure: Mitochondrial carnitine shuttle, one-carbon folate metabolism and trans-sulfuration pathway
